Schematic drawing of the gluconeogenic pathway in microorganisms
Xanthomonas campestris pv. campestris Possesses a Single Gluconeogenic Pathway That Is Required for Virulence . Dong-Jie Tang, et al. J Bacteriol. 2005 Sep;187(17):6231-6237. PMC1196132, FIG. 1

Schematic drawing of the gluconeogenic pathway in microorganisms. The PckA route is shown as a blue arrow, the malic enzyme-PpsA route as red arrows, and the glyoxylate cycle as green arrows (modified from reference ). CoA, coenzyme A.

Text mining of the figure suggests these Homo sapiens genes: MAEA, PAEP
